Organism: Agrobacterium fabrum (strain C58 / ATCC 33970) (Agrobacterium tumefaciens (strain C58))

Sub-pathway: (R)-pantoate from 3-methyl-2-oxobutanoate
Step 1 of 2: 3-methyl-2-oxobutanoate hydroxymethyltransferase, gene panB (Atu3483), UniProt Q8UA91, EC 2.1.2.11
  (6R)-5,10-methylene-5,6,7,8-tetrahydrofolate + 3-methyl-2-oxobutanoate + H2O = 2-dehydropantoate + (6S)-5,6,7,8-tetrahydrofolate [RHEA:11824]
  Cofactors: Mg(2+)
  Location: Cytoplasm
  Evidence for the pathway: by sequence model

Sub-pathway: beta-alanine from L-aspartate
Step 1 of 1: Aspartate 1-decarboxylase, gene panD (Atu3667), UniProt Q8U9Q9, EC 4.1.1.11
  L-aspartate + H(+) = beta-alanine + CO2 [RHEA:19497]
  Cofactors: pyruvate
  Location: Cytoplasm
  Function: Catalyzes the pyruvoyl-dependent decarboxylation of aspartate to produce beta-alanine.
  Evidence for the pathway: by sequence model

Sub-pathway: (R)-pantothenate from (R)-pantoate and beta-alanine
Step 1 of 1: Pantothenate synthetase, gene panC (Atu3482), UniProt Q8UA92, EC 6.3.2.1
  (R)-pantoate + beta-alanine + ATP = (R)-pantothenate + AMP + diphosphate + H(+) [RHEA:10912]
  Location: Cytoplasm
  Evidence for the pathway: by sequence model

Pathway: (R)-pantothenate biosynthesis (cofactor biosynthesis) in Agrobacterium fabrum (strain C58 / ATCC 33970) (Agrobacterium tumefaciens (strain C58)).
